Region termed the keratogenous zone
Organism: Homo sapiens
Source: UniProt tissue, tissue

Members (5):
1. KRTAP1-1, KRTAP1-3, KRTAP1-4, KRTAP1-5, KRTAP2-4